antimony trichloride
Homo sapiens, Comparative Toxicogenomics Database, MeSH C054672

Antimony trichloride results in decreased expression of mRNA:
- DDB1 (PMID 20509621)
- SIRT1 (PMID 30055241)

Antimony trichloride results in decreased expression of protein:
- DDB1 (PMID 20509621)
- SIRT1 (PMID 30055241)

Antimony trichloride results in increased phosphorylation of protein:
- MAPK1, MAPK3 (PMID 30055241)

Antimony trichloride results in increased cleavage of protein:
- CASP3 (PMID 30055241)

Antimony trichloride binds to protein:
- XPA (PMID 20509621)

Interactions in context:
- Acetylcysteine inhibits the reaction [antimony trichloride results in increased phosphorylation of MAPK1 protein] (PMID 30055241)
- Acetylcysteine inhibits the reaction [antimony trichloride results in increased phosphorylation of MAPK3 protein] (PMID 30055241)
- Acetylcysteine inhibits the reaction [antimony trichloride results in decreased expression of SIRT1 mRNA] (PMID 30055241)
- Acetylcysteine inhibits the reaction [antimony trichloride results in decreased expression of SIRT1 protein] (PMID 30055241)
- Cycloheximide promotes the reaction [antimony trichloride results in decreased expression of SIRT1 protein] (PMID 30055241)
- Dactinomycin affects the reaction [antimony trichloride results in decreased expression of SIRT1 mRNA] (PMID 30055241)
- U 0126 inhibits the reaction [antimony trichloride results in decreased expression of SIRT1 protein] (PMID 30055241)
- antimony trichloride inhibits the reaction [XPA protein binds to Zinc] (PMID 20509621)

Effects on cell and tissue processes:
- antimony trichloride results in increased apoptotic process, in T-Lymphocytes (PMID 27714827)
- antimony trichloride results in increased apoptotic process, in Bronchi, Epithelial Cells, Cell Line (PMID 30055241)
- Resveratrol inhibits the reaction [antimony trichloride results in increased apoptotic process], in Bronchi, Epithelial Cells, Cell Line (PMID 30055241)
- SIRT1 protein inhibits the reaction [antimony trichloride results in increased apoptotic process], in Bronchi, Epithelial Cells, Cell Line (PMID 30055241)
- antimony trichloride results in decreased cell growth, in Bronchi, Epithelial Cells, Cell Line (PMID 30055241)
- Resveratrol inhibits the reaction [antimony trichloride results in decreased cell growth], in Bronchi, Epithelial Cells, Cell Line (PMID 30055241)
- antimony trichloride results in decreased cell population proliferation, in T-Lymphocytes (PMID 27714827)
